Left side:
- a ganglioside Ac-O-7-GD3 [α-N-acetyl-7-O-acetylneuraminosyl-(2→8)-α-N-acetylneuraminosyl-(2→3)-β-D-galactosyl-(1→4)-β-D-glucosyl-(1↔1)-ceramide(2−)]: CHEBI:230456; formula C40H61N3O30R2, charge -2; SMILES [1*][C@@H](O)[C@H](CO[C@@H]1O[C@H](CO)[C@@H](O[C@@H]2O[C@H](CO)[C@H](O)[C@H](O[C@]3(C(=O)[O-])C[C@H](O)[C@@H](NC(C)=O)[C@H]([C@H](O)[C@@H](CO)O[C@]4(C(=O)[O-])C[C@H](O)[C@@H](NC(C)=O)[C@H]([C@H](OC(C)=O)[C@H](O)CO)O4)O3)[C@H]2O)[C@H](O)[C@H]1O)NC([2*])=O
Right side:
- a ganglioside Ac-O-8-GD3 [α-N-acetyl-8-O-acetylneuraminosyl-(2→8)-α-N-acetylneuraminosyl-(2→3)-β-D-galactosyl-(1→4)-β-D-glucosyl-(1↔1)-ceramide(2−)]: CHEBI:230457; formula C40H61N3O30R2, charge -2; SMILES [1*][C@@H](O)[C@H](CO[C@@H]1O[C@H](CO)[C@@H](O[C@@H]2O[C@H](CO)[C@H](O)[C@H](O[C@]3(C(=O)[O-])C[C@H](O)[C@@H](NC(C)=O)[C@H]([C@H](O)[C@@H](CO)O[C@]4(C(=O)[O-])C[C@H](O)[C@@H](NC(C)=O)[C@H]([C@H](O)[C@@H](CO)OC(C)=O)O4)O3)[C@H]2O)[C@H](O)[C@H]1O)NC([2*])=O
Reaction SMILES (left to right): [1*][C@@H](O)[C@H](CO[C@@H]1O[C@H](CO)[C@@H](O[C@@H]2O[C@H](CO)[C@H](O)[C@H](O[C@]3(C(=O)[O-])C[C@H](O)[C@@H](NC(C)=O)[C@]([H])([C@H](O)[C@@H](CO)O[C@]4(C(=O)[O-])C[C@H](O)[C@@H](NC(C)=O)[C@]([H])([C@H](OC(C)=O)[C@H](O)CO)O4)O3)[C@H]2O)[C@H](O)[C@H]1O)NC([2*])=O>>[1*][C@@H](O)[C@H](CO[C@@H]1O[C@H](CO)[C@@H](O[C@@H]2O[C@H](CO)[C@H](O)[C@H](O[C@]3(C(=O)[O-])C[C@H](O)[C@@H](NC(C)=O)[C@]([H])([C@H](O)[C@@H](CO)O[C@]4(C(=O)[O-])C[C@H](O)[C@@H](NC(C)=O)[C@]([H])([C@H](O)[C@@H](CO)OC(C)=O)O4)O3)[C@H]2O)[C@H](O)[C@H]1O)NC([2*])=O
Status: approved, chemically balanced.

Literature: PMID:18677580

These participants make up RHEA:79515: a ganglioside Ac-O-7-GD3 = a ganglioside Ac-O-8-GD3
Comment: This reaction can occur spontaneously.
General form of 1 reaction(s):
- a ganglioside Ac-O-7-GD3(d18:1(4E)) = a ganglioside Ac-O-8-GD3(d18:1(4E)) (RHEA:79519)
